Organism: Homo sapiens

Regulation collected from pathway and interaction resources:
1. RAF1 (RAF proto-oncogene serine/threonine-protein kinase) acts on [this gene product] [BioGRID, HINT, HPRD, InnateDB, Lit-BM-17, PhosphoPoint, SPIKE; PMID 10557073, 10783161, 12620389, 10064593, 11788587, 16189514]
2. ARAF (Serine/threonine-protein kinase A-Raf) acts on [this gene product] [HPRD, PhosphoPoint, SPIKE; PMID 12620389, 17145710]
3. RALGDS (Ral guanine nucleotide dissociation stimulator) activates [this gene product] [HINT, HPRD, Lit-BM-17, Wang; PMID 11788587, 21988832]
4. ACVR1 (Activin receptor type-1) acts on [this gene product] [HPRD, PhosphoPoint; PMID 15761153]
5. BMPR1B (Bone morphogenetic protein receptor type-1B) acts on [this gene product] [HPRD, PhosphoPoint; PMID 15761153]
6. RAPGEF3 (Rap guanine nucleotide exchange factor 3) activates [this gene product] [HPRD, KEGG; PMID 12384139]
7. RASGRF1 (Ras-specific guanine nucleotide-releasing factor 1) activates [this gene product] [HPRD, KEGG, Wang; PMID 12384139]
8. Signalling regulators without a cited paper, each activates [this gene product]: ARHGAP35, ARHGEF12, GATA1, GNB5, HGF, PRKCE, RASA4B [KEGG]; PRKCA, RAPGEF2, RASGRP1, RASGRP2, SOS1 [KEGG, Wang]; PRKCB, PRKCG, RASGRF2, RASGRP3, RASGRP4, SOS2 [Wang]
9. Signalling regulators without a cited paper, each acts on [this gene product]: MAPK1, MAPK3 [PhosphoSite]
10. Signalling regulators without a cited paper, each inhibits (majority of sources) or activates [this gene product]: NF1 [KEGG, Wang]
11. Signalling regulators without a cited paper, each inhibits [this gene product]: RASA1, RASA2 [KEGG, Wang]
12. AR (Androgen receptor) regulates transcription of [this gene product] [HTRIdb; PMID 20610535]
13. BTF3 (Transcription factor BTF3) represses transcription of [this gene product] [TRRUST; PMID 17312387]
14. FOXP3 (Forkhead box protein P3) regulates transcription of [this gene product] [HTRIdb; PMID 20554955]
15. hsa-miR-23b-3p targets the mRNA of [this gene product] [miRTarBase; PMID 24391759]
16. Small molecules without a cited paper, each acts on [this gene product]: 2733526 [CancerDrugsDB]
17. Phosphorylation at Ser186 by MAPK3 [PhosphoSite]; MAPK1 [PhosphoSite]
18. Binding partners, no direction known: LGALS4 [HPRD, SPIKE; PMID 16169070]; PAWR [HPRD, SPIKE; PMID 16169070]; PTPN1 [HPRD, SPIKE; PMID 11788587, 16189514]; RABAC1 [HPRD, SPIKE; PMID 11335720, 16189514]; RAP1GDS1 [HINT, HuRI; PMID 33961781]; RAPGEF4 [HPRD, SPIKE; PMID 12384139, 16713569]; XRCC6 [HPRD, SPIKE; PMID 16169070]

Intercellular roles and location: intracellular, plasma membrane
NetPath pathways: B cell receptor (BCR)

Target: RRAS2
Identifier: P62070
Protein name: Ras-related protein R-Ras2